MNXR131638: nucleoside phosphotransferase

Reaction: uridine + CMP = UMP + cytidine
Mass and charge balanced.
Compounds:
- uridine (MNXM1103104; chebi:16704), C9H12N2O6, charge 0, SMILES O=C1C=CN([C@@H]2O[C@H](CO)[C@@H](O)[C@H]2O)C(=O)N1
- CMP (MNXM1103302; chebi:60377), C9H12N3O8P, charge -2, SMILES NC1=NC(=O)N([C@@H]2O[C@H](COP(=O)([O-])[O-])[C@@H](O)[C@H]2O)C=C1
- UMP (MNXM1104823; chebi:57865), C9H11N2O9P, charge -2, SMILES O=C1C=CN([C@@H]2O[C@H](COP(=O)([O-])[O-])[C@@H](O)[C@H]2O)C(=O)N1
- cytidine (MNXM1363925; chebi:17562), C9H13N3O5, charge 0, SMILES NC1=NC(=O)N([C@@H]2O[C@H](CO)[C@@H](O)[C@H]2O)C=C1
EC numbers: 2.7.1.77 (nucleoside phosphotransferase)

The same reaction in each source database:
- SABIO-RK 12968: CMP + Uridine = UMP + Cytidine
